Reaction: (9Z,12Z)-octadeca-9,12-dien-6-ynoic acid + NADPH = NADP(+) + cis-9-octadecenal + H2O
Not balanced or not checked.

The same reaction in each source database:
- ModelSEED: H2O + NADP + 9-octadecenal = NADPH + 8 H+ + 9,12-(Z,Z)-octadecadien-6-ynoate

Names: aldehyde dehydrogenase [NAD(P)+]; ALDEHYDE-DEHYDROGENASE-NADORNOP+-RXN.c.metaexp.CPD-12652_CPD-12667_NADP_NADPH; ALDH; aldehyde:NAD(P)+ oxidoreductase; aldehyde dehydrogenase [NAD(P)(+)]
EC numbers: 1.2.1.5 (aldehyde dehydrogenase [NAD(P)(+)])
Source identifiers: ModelSEED rxn36446
MetaNetX MNXR181763
